NADH:quinone oxidoreductase, prokaryotes
KEGG module M00144
Class: Pathway modules > Energy metabolism > ATP synthesis

Reaction steps
1) Ubiquinone + NADH + H+ => Ubiquinol + NAD+. Ubiquinone + NADH + H+ + 4 H+ <=> Ubiquinol + NAD+ + 4 H+ (R11945, EC 7.1.1.2); catalysed by NADH-quinone oxidoreductase subunit A (nuoA, K00330), NADH-quinone oxidoreductase subunit B (nuoB, K00331), NADH-quinone oxidoreductase subunit C (nuoC, K00332), NADH-quinone oxidoreductase subunit D (nuoD, K00333), NADH-quinone oxidoreductase subunit E (nuoE, K00334), NADH-quinone oxidoreductase subunit F (nuoF, K00335), NADH-quinone oxidoreductase subunit G (nuoG, K00336), NADH-quinone oxidoreductase subunit H (nuoH, K00337), NADH-quinone oxidoreductase subunit I (nuoI, K00338), NADH-quinone oxidoreductase subunit J (nuoJ, K00339), NADH-quinone oxidoreductase subunit K (nuoK, K00340), NADH-quinone oxidoreductase subunit L (nuoL, K00341), NADH-quinone oxidoreductase subunit M (nuoM, K00342), NADH-quinone oxidoreductase subunit N (nuoN, K00343), NADH-quinone oxidoreductase subunit C/D (nuoCD, K13378), NADH-quinone oxidoreductase subunit B/C/D (nuoBCD, K13380). Genes: E. coli nuoA, nuoB, nuoE, nuoF, nuoG, nuoH, nuoI, nuoJ, nuoK, nuoL, nuoM, nuoN, nuoC.

Required orthologs, block by block
1) complex of NADH-quinone oxidoreductase subunit A (nuoA, K00330) + [[complex of NADH-quinone oxidoreductase subunit B (nuoB, K00331) + NADH-quinone oxidoreductase subunit C (nuoC, K00332) + NADH-quinone oxidoreductase subunit D (nuoD, K00333)] or [complex of NADH-quinone oxidoreductase subunit B (nuoB, K00331) + NADH-quinone oxidoreductase subunit C/D (nuoCD, K13378)] or NADH-quinone oxidoreductase subunit B/C/D (nuoBCD, K13380)] + NADH-quinone oxidoreductase subunit E (nuoE, K00334) + NADH-quinone oxidoreductase subunit F (nuoF, K00335) + NADH-quinone oxidoreductase subunit G (nuoG, K00336) + NADH-quinone oxidoreductase subunit H (nuoH, K00337) + NADH-quinone oxidoreductase subunit I (nuoI, K00338) + NADH-quinone oxidoreductase subunit J (nuoJ, K00339) + NADH-quinone oxidoreductase subunit K (nuoK, K00340) + [complex of NADH-quinone oxidoreductase subunit L (nuoL, K00341) + NADH-quinone oxidoreductase subunit M (nuoM, K00342)] + NADH-quinone oxidoreductase subunit N (nuoN, K00343)

Logical definition
K00330+(K00331+K00332+K00333,K00331+K13378,K13380)+K00334+K00335+K00336+K00337+K00338+K00339+K00340+(K00341+K00342)+K00343

Organisms with the complete set
* 4919 genomes: Bacteria 4847, Other 72
* Including Escherichia coli K-12 MG1655

Pathways
* Oxidative phosphorylation (map00190)
* Metabolic pathways (map01100)
